An enzyme

Reaction
* 7-chloro-L-tryptophan + O2 = 2-imino-3-(7-chloroindol-3-yl)propanoate + H2O2

Reactions in KEGG
* 7-Chloro-L-tryptophan + Oxygen <=> 2-Imino-3-(7-chloroindol-3-yl)propanoate + Hydrogen peroxide (R09560)

Substrates
* 7-chloro-L-tryptophan; O2

Products
* 2-imino-3-(7-chloroindol-3-yl)propanoate; H2O2

Pathways
* Staurosporine biosynthesis (map00404)
* Metabolic pathways (map01100)
* Biosynthesis of secondary metabolites (map01110)

This enzyme is 7-chloro-L-tryptophan oxidase.
EC 1.4.3.23
Class: Oxidoreductases > Acting on the CH-NH2 group of donors > With oxygen as acceptor
Systematic name: 7-chloro-L-tryptophan:oxygen oxidoreductase
Also called: RebO

Comment
* Contains a noncovalently bound FAD [1,2]. This enzyme catalyses a step in the biosynthesis of rebeccamycin, an indolocarbazole alkaloid produced by the bacterium Lechevalieria aerocolonigenes. During catalysis, the bound FAD is reoxidized at the expense of molecular oxygen, producing one molecule of hydrogen peroxide. The enzyme shows significant preference for 7-chloro-L-tryptophan over L-tryptophan [1].

Orthologs
* 7-chloro-L-tryptophan oxidase (rebO, K19884)

History
* EC 1.4.3.23 created 2010

References
* Nishizawa T et al. Molecular analysis of the rebeccamycin L-amino acid oxidase from Lechevalieria aerocolonigenes ATCC 39243. J Bacteriol 187:2084-92 (2005) PMID:15743957
* Howard-Jones AR and Walsh CT. Enzymatic generation of the chromopyrrolic acid scaffold of rebeccamycin by the tandem action of RebO and RebD. Biochemistry 44:15652-63 (2005) PMID:16313168
